CAMKK1 (calcium/calmodulin dependent protein kinase kinase 1)
Homo sapiens, PhosphoSitePlus regulatory sites

Protein type: EC 2.7.11.17; KINASE; Kinase, protein; Protein kinase, Other; Protein kinase, Ser/Thr (non-receptor)
UniProt: Q8N5S9

Modified sites with a known effect (4):
- S74 phosphorylation: SLSARKLsLQERPAG | function: molecular association, regulation; enzymatic activity, inhibited; enzymatic activity, induced | protein binding: 14-3-3 eta (induced) | note: 14-3-3 inhibits CAMKK1 activity. ; activity toward PKIV peptide;  replacement of S74 to A or D caused an increase in the enzyme activity | PMID 11574071; 18242179
- T108 phosphorylation: PRAWRRPtIESHHVA | function: enzymatic activity, inhibited; enzymatic activity, induced | note: activity toward PKIV peptide; activity towards CAMK4. | PMID 11574071
- S458 phosphorylation: KSMLRKRsFGNPFEP | function: enzymatic activity, inhibited | note: activity toward PKIV peptide | PMID 11574071
- S475 phosphorylation: RREERSMsAPGNLLV | function: molecular association, regulation; enzymatic activity, inhibited | protein binding: 14-3-3 eta (induced) | note: 14-3-3 inhibits CAMKK1 activity. | PMID 18242179
